Organism: Homo sapiens
Modification: phosphorylation

Substrates and sites (the sources may list a subunit or partner of the modifying enzyme):
1. ADRB2: Ser355 [PhosphoSite, phosphoELM]; Ser356 [PhosphoSite, phosphoELM]
2. BDKRB2: Ser366 [HPRD, KEA, PhosphoSite, SIGNOR, phosphoELM; PMID 11517230]; Ser373 [HPRD, KEA, PhosphoSite, SIGNOR, dbPTM, phosphoELM; PMID 11517230]; Ser375 [HPRD, KEA, PhosphoSite, SIGNOR, dbPTM, phosphoELM; PMID 11517230]
3. CCR5: Ser336 [HPRD, PhosphoSite, phosphoELM]; Ser337 [HPRD, PhosphoSite, phosphoELM]; Ser342 [HPRD, PhosphoSite, phosphoELM]; Ser349 [HPRD, PhosphoSite, phosphoELM]
4. CHRM2: Ser232 [PhosphoSite, phosphoELM]; Ser234 [PhosphoSite, phosphoELM]; Ser250 [PhosphoSite, phosphoELM]; Ser251 [PhosphoSite, phosphoELM]; Thr271 [PhosphoSite, phosphoELM]; Ser282 [PhosphoSite, phosphoELM]; Ser283 [PhosphoSite, phosphoELM]; Ser286 [PhosphoSite, phosphoELM]; Thr287 [PhosphoSite, phosphoELM]; Ser288 [PhosphoSite, phosphoELM]; Ser290 [PhosphoSite, phosphoELM]; Ser294 [PhosphoSite, phosphoELM]; Thr302 [PhosphoSite, phosphoELM]; Thr307 [PhosphoSite, phosphoELM]; Ser309 [PhosphoSite, phosphoELM]; Thr310 [PhosphoSite, phosphoELM]; Ser311 [PhosphoSite, phosphoELM]
5. CXCR4: Ser324 [PhosphoSite, REACH, Sparser, dbPTM; PMID 28328745, 33249087, 19116316, 20048153]; Ser325 [PhosphoSite, dbPTM; PMID 19116316, 20048153]; Ser328 [HPRD, PhosphoSite, phosphoELM]; Ser329 [HPRD, PhosphoSite, phosphoELM]; Ser330 [PhosphoSite, REACH, dbPTM; PMID 33249087, 20048153]; Ser339 [PhosphoSite, REACH, RLIMS-P, dbPTM; PMID 20048153, 32764981, 33249087]
6. [this protein]: Ser484 [HPRD, KEA, PhosphoSite, SIGNOR, phosphoELM; PMID 10334944, 18669648, 18691976, 17081983]; Thr485 [HPRD, KEA, PhosphoSite, RLIMS-P, SIGNOR, phosphoELM; PMID 10334944, 18669648, 17081983]
7. IGF1R: Ser1321 [PhosphoSite, SIGNOR; PMID 22509025]
8. LTB4R: Thr308 [HPRD, KEA, PhosphoSite, SIGNOR, phosphoELM; PMID 12077128, 20058876]
9. MC4R: Thr312 [HPRD, PhosphoSite, phosphoELM]; Ser329 [HPRD, PhosphoSite, phosphoELM]; Ser330 [HPRD, PhosphoSite, phosphoELM]
10. NHERF1: Ser290 [HPRD, KEA, PhosphoSite, SIGNOR, phosphoELM; PMID 15302935, 18088087, 18452278, 18669648, 19413330, 19664995, 20166139, 10446210]
11. OCLN: Ser471 [PhosphoSite]
12. SNCA: Ser9 [HPRD, KEA; PMID 10852916]

Enzyme: GRK6
Protein name: G protein-coupled receptor kinase 6